7alpha,12alpha-dihydroxy-5beta-cholestan-3-one (Homo sapiens): relations recorded in HumanCyc
The pairs below are inferred automatically from reactions and complexes. Any citations are for those, not for the pair itself.

7alpha,12alpha-dihydroxy-5beta-cholestan-3-one is produced from 5beta-cholestane-3alpha,7alpha,12alpha-triol [PMID 1591235, 3459552].
7alpha,12alpha-dihydroxy-5beta-cholestan-3-one is used to produce 7alpha,12alpha-dihydroxycholest-4-en-3-one.